Phlorizin
KEGG compound C01604
Also called: Phlorhizin; Phloridzin

Properties:
Formula: C21H24O10
Exact mass: 436.1369
Mol weight: 436.41

Reactions:
UDP-glucose + Phloretin <=> UDP + Phlorizin (R12088, EC 2.4.1.357)

Pathways:
Flavonoid biosynthesis (map00941)
Biosynthesis of secondary metabolites (map01110)

Classification:
Lipids > PK  Polyketides > PK12 Flavonoids > PK1212 Chalcones and dihydrochalcones
Phytochemical compounds > Flavonoids > Flavonoids > Dihydrochalcones
Glycosides > O-glycosides > Phenolic glycosides

Cross-references:
CAS: 60-81-1
PubChem: 4758
ChEBI: 8113
KNApSAcK: C00000990
PDB-CCD: LN9[PDBj]
J-GLOBAL: J4.807K
